Ligand: ONO-AE2-227
Type: synthetic organic

Targets:
1. EP3 receptor [Ptger3] (antagonist; pKi 7.7; mouse; PMID 11782353)
2. EP3 receptor [Ptger3] (antagonist; pIC50 6.8; mouse; PMID 11782353)
3. EP4 receptor [Ptger4] (antagonist; pKi 8.6; mouse; PMID 11782353)